Reaction: H2O + Phosphatidylcholine <-> Fatty acid + 2-Acyl-sn-glycero-3-phosphocholine (SABIO-RK)